# SLCO1A2
Organism: Homo sapiens
Identifier: P46721
Protein name: Solute carrier organic anion transporter family member 1A2

Regulation collected from pathway and interaction resources:
HNF1A (Hepatocyte nuclear factor 1-alpha) induces transcription of SLCO1A2 [ExTRI, GEREDB, NTNU.Curated; PMID 17724432, 20576918]
Small molecules without a cited paper, each acts on SLCO1A2: 2733526, 5291 [CancerDrugsDB]

Intercellular roles and location: cell surface, plasma membrane, receptor, transmembrane, transporter